Organism: Homo sapiens
Source: UniProt location, location

Members (17):
1. BRSK1, CACFD1, COPS4, COPS5, HAP1, IQSEC1, LGI3, MFF, RABAC1, RNF112, ROGDI, STXBP5, SYN1, TH, TMEM230, TOR1A, TRIM9

Category: Synaptic vesicle